Relations of Homo sapiens KCNE1 in Comparative Toxicogenomics Database, through Pathway Commons
This database curates links between chemicals and genes. Its gene-to-gene pairs are inferred by rule, often only because both genes are linked to the same chemical, so the cited papers may not show a direct effect.

KCNE1 has its expression controlled by NOG [PMID 27188386].
KCNE1 has its state changed by F2 [PMID 2125206, 16909339]; TRPV6 [PMID 16909339, 19996302, 21146870]; UROD [PMID 16325539, 16909339].
KCNE1 is affected by (S)-ropivacaine [PMID 16931984]; 4,4'-sulfonyldiphenol [PMID 31601247]; Chromanol 293B [PMID 16909339]; N-[2-(4-bromocinnamylamino)ethyl]isoquinoline-5-sulfonamide [PMID 16909339]; aflatoxin B1 [PMID 27153756]; all-trans-retinoic acid [PMID 20488242, 33167477]; barium chloride [PMID 16909339]; barium(0) [PMID 16909339]; benzo[a]pyrene [PMID 27901495]; bis(2-ethylhexyl) phthalate [PMID 31163220]; bupivacaine [PMID 16931984]; dorsomorphin [PMID 27188386]; fonofos [PMID 22847954]; ginsenoside Rb1 [PMID 24615935]; ginsenoside Re [PMID 24615935]; isoprenaline [PMID 16909339]; mepivacaine [PMID 16931984]; parathion [PMID 22847954]; pentobarbital [PMID 11862331]; perfluorooctane-1-sulfonic acid [PMID 27153767]; sodium arsenite [PMID 21776218]; terbufos [PMID 22847954]; trichostatin A [PMID 24935251]; valproic acid [PMID 23179753, 26272509, 27188386, 28001369].
KCNE1 is in a complex with KCNQ1 [PMID 12623297, 14681455, 20974964, 25037568].